dTDP-4-dehydro-6-deoxy-alpha-D-glucose 3,5-epimerase
KEGG reaction R06514
Also called: dTDP-4-dehydro-6-deoxy-D-glucose 3,5-epimerase

Equation
dTDP-4-oxo-6-deoxy-D-glucose <=> dTDP-4-dehydro-beta-L-rhamnose

Compounds
  dTDP-4-dehydro-beta-L-rhamnose (C00688, C16H24N2O15P2)
  dTDP-4-oxo-6-deoxy-D-glucose (C11907, C16H24N2O15P2)

Substrate-product pairs
  dTDP-4-dehydro-beta-L-rhamnose / dTDP-4-oxo-6-deoxy-D-glucose (RC01531)

Pathways
  Streptomycin biosynthesis (map00521)
  Polyketide sugar unit biosynthesis (map00523)
  Biosynthesis of various nucleotide sugars (map00541)
  Metabolic pathways (map01100)
  Biosynthesis of secondary metabolites (map01110)
  Biosynthesis of nucleotide sugars (map01250)

Modules
  dTDP-L-Rha biosynthesis, Glc-1P => dTDP-L-Rha (M00793)
  dTDP-6-deoxy-L-Tal biosynthesis, Glc-1P => dTDP-6-deoxy-L-Tal (M01022)

Enzymes
  dTDP-4-dehydrorhamnose 3,5-epimerase (EC 5.1.3.13)

Orthologs
  dTDP-4-dehydrorhamnose 3,5-epimerase (rfbC, rmlC, K01790): E. coli rfbC
  dTDP-4-dehydrorhamnose 3,5-epimerase/reductase (rfbCD, rmlCD, K23987)

Cross-references
  RHEA: 16972
